Peptidoglycan biosynthesis in Actinobacillus succinogenes (strain ATCC 55618 / DSM 22257 / CCUG 43843 / 130Z)

Class: Cell wall biogenesis

Member: D-alanine--D-alanine ligase, gene ddl (Asuc_1930), UniProt A6VQN1, EC 6.3.2.4
  2 D-alanine + ATP = D-alanyl-D-alanine + ADP + phosphate + H(+) [RHEA:11224]
  Cofactors: Mg(2+), Mn(2+)
  Location: Cytoplasm
  Evidence for the pathway: by sequence model
Member: Phospho-N-acetylmuramoyl-pentapeptide-transferase, gene mraY (Asuc_1935), UniProt A6VQN6, EC 2.7.8.13
  UDP-N-acetyl-alpha-D-muramoyl-L-alanyl-gamma-D-glutamyl-meso-2,6-diaminopimeloyl-D-alanyl-D-alanine + di-trans,octa-cis-undecaprenyl phosphate = di-trans,octa-cis-undecaprenyl diphospho-N-acetyl-alpha-D-muramoyl-L-alanyl-D-glutamyl-meso-2,6-diaminopimeloyl-D-alanyl-D-alanine + UMP [RHEA:28386]
  Cofactors: Mg(2+)
  Location: Cell inner membrane; Multi-pass membrane protein
  Evidence for the pathway: by sequence model
Member: UDP-N-acetylglucosamine 1-carboxyvinyltransferase, gene murA (Asuc_0792), UniProt A6VMG5, EC 2.5.1.7
  phosphoenolpyruvate + UDP-N-acetyl-alpha-D-glucosamine = UDP-N-acetyl-3-O-(1-carboxyvinyl)-alpha-D-glucosamine + phosphate [RHEA:18681]
  Location: Cytoplasm
  Function: Cell wall formation. Adds enolpyruvyl to UDP-N-acetylglucosamine.
  Evidence for the pathway: by sequence model
Member: UDP-N-acetylmuramate--L-alanine ligase, gene murC (Asuc_1931), UniProt A6VQN2, EC 6.3.2.8
  UDP-N-acetyl-alpha-D-muramate + L-alanine + ATP = UDP-N-acetyl-alpha-D-muramoyl-L-alanine + ADP + phosphate + H(+) [RHEA:23372]
  Location: Cytoplasm
  Evidence for the pathway: by sequence model
